apocarotenal
Homo sapiens, Comparative Toxicogenomics Database, MeSH C004984

Apocarotenal results in increased expression of mRNA:
- ACADM, ADH1A, ADH5, ANK2, ANK3, ASAH1, ASB1, ASB9, CASP8AP2, CDH1, CLDN10, CLDN18, CXCL12, CXCL6, CXCL9, CXCR4, CYP2C9, DLX2, DLX4, FAS, GATA6, GBP1, GJA9, GSTM5, HOXA7, HOXB6, HOXC10, IFNA14, IFNA16, IFNA17, IFNA5, IRF8, IVL, KRT2, LHX3, MEIS2, MEOX1, MNX1, MSH5, MUC5AC, NOS1, OLR1, PCDHGC3, PLSCR1, PLSCR3, PLSCR4, RAD51AP1, RAD51D, RARB, RARRES1, SIX6, SREBF1, TGM4, TNFRSF9, TNFSF10, TXNDC9, XRCC3 (PMID 17034753)

Apocarotenal results in decreased expression of mRNA:
- ALDH1B1, ALDH3B1, ALDH4A1, BAX, COL1A1, COL4A1, COL4A2, CRABP2, CTSB, ERCC2, ETS1, FASN, GSTK1, GSTM2, GSTM4, GSTZ1, IRX4, ITGB4, KRT17, PLAAT4, RARA, SOD1 (PMID 17034753)

Apocarotenal affects the expression of mRNA:
- KRT7, MCL1, SPTLC2 (PMID 17034753)
